MNXR132891: alcohol dehydrogenase (NADP(+))

Reaction: 4-carboxybenzaldehyde (MNXM10176) + H(+) (MNXM1) + NADPH (MNXM738702) = 4-carboxybenzyl alcohol (MNXM10177) + NADP(+) (MNXM5)
Mass and charge balanced.
EC numbers: 1.1.1; 1.1.1.2 (alcohol dehydrogenase (NADP(+))); 1.1.1.21 (aldose reductase)

The same reaction in each source database:
- SABIO-RK 6704: H+ + NADPH + 4-Carboxybenzaldehyde = NADP+ + 4-Carboxybenzyl alcohol
